Autophagy in Kidney Health and Disease
Autophagy in Kidney Health and Disease. Zhibo Wang, et al. Antioxid Redox Signal. 2014 Jan 20;20(3):519-537. PMC3894712, F4

Autophagy in podocytes. (A) Atg5 gene deletion in podocytes (Atg5Δpodocyte) increases susceptibility to injury induced by PAN or adriamycin (ADR). (B) Autophagy is activated by ER stress induced by PHN or tunicamycin (TM). (C) Autophagy prevents angiotensin II (ANG-II)-induced apoptosis in podocytes. (D) Vps34 gene deletion in podocytes (Vps34Δpodocyte) inhibits formation of autophagophore and the mTOR pathway, resulting in accumulation of autophagosomes (APs) and autolysosomes (ALs) in podocytes. (E) Mtor gene deletion (MtorΔpodocyte) or chronic use of rapamycin disrupt the recycling of lysosomes from autolysosomes, resulting in the accumulation of APs and ALs in podocytes. (F) PRR gene deletion in podocytes (PRRΔpodocyte) inhibits acidification of lysosomes by inactivating H+-ATPase, resulting in accumulation of APs and unacidified ALs. Vps34, vacuolar protein sorting 34; PRR, prorenin receptor; PAN, puromycin aminonucleoside; PHN, passive Heymann nephritis; ER, endoplasmic reticulum. To see this illustration in color, the reader is referred to the web version of this article at www.liebertpub.com/ars

Text mining of the figure suggests these Homo sapiens genes: ATG5, ATG12, MTOR
